P2Y receptors

Organism: Homo sapiens
Source: Reactome R-HSA-417957

P2Y receptors are a family of purinergic receptors, G protein-coupled receptors stimulated by nucleotides such as ATP, ADP, UTP, UDP and UDP-glucose. To date, 12 P2Y receptors have been cloned in humans (Abbracchio MP et al, 2006; Fischer W and Krugel U, 2007). P2Y receptors are present in almost all human tissues where they exert various biological functions based on their G-protein coupling. Purine nucleotides are involved in a large number of intermediate metabolic pathways, taking part as substrates, products or allosteric factors.
Evidence (PubMed): 16968944, 17979698

Parent pathway: Nucleotide-like (purinergic) receptors

Steps (the source gives no order; links and order are inferred where one step's product is used by another):

1. P2RY12 binds P2RY12 antagonists
Reaction: P2Y purinoceptor 12 (P2RY12) [plasma membrane] + P2RY12 antagonists [extracellular region] -> P2RY12:P2RY12 antagonists [plasma membrane]
P2Y purinoceptor 12 (P2RY12) is found on the surface of blood platelet cells and is an important regulator in blood clotting. Platelets play a pivotal role in the pathogenesis of acute coronary syndrome (ACS), a leading cause of death in the world. ADP released from activated platelets bind to P2RY12, amplifying the initial platelet aggregation response. Pharmacological blockade of P2RY12 by P2RY12 antogonists represents an important target for the treatment and prevention of thrombosis (Hollopeter et al. 2001). P2RY12 antogonists include ticlopidine, clopidogrel, prasugrel and ticagrelor. Ticagrelor, unlike ticlopidine, clopidogrel and prasugrel, binds to the P2Y12R in a reversible manner (Van Giezen et al. 2009, Paoletta et al. 2015) and is also direct acting (the others are all prodrugs requiring metabolic activation (Nylander & Schulz 2016). Ticagrelor also inhibits adenosine uptake by equilibrative nucleoside transporter 1 (SLC29A1) on erythrocytes and other cells (Nylander et al. 2013, Armstrong et al. 2014 , Aungraheeta et al. 2016). Clopidogrel is used to reduce the risk of heart disease and stroke in those at high risk and together with aspirin following the placement of a coronary artery stent (Herbert & Savi 2003). Clopidogrel is a prodrug, the active metabolite, S-clopidogrel, is the only one of eight stereoisomers formed in the liver which possesses biological activity (Pereillo et al. 2002). Ticlopidine is a thienopyridine derivative which reduces the risk of reversible ischaemia and stroke in patients who have previously experienced a cerebral ischaemic episode (Noble & Goa 1996, Saltiel & Ward 1987). The active compound is believed to be a prodrug which is a potent inhibitor of platelet aggregation induced by ADP. The active form of prasugrel, R-138727, is a thienopyridine antiplatelet drug which binds to and irreversibly inhibits the platelet P2RY12 receptor. The (R, S)-isomer of R-138727 shows the most potent antiplatelet activity (Hasegawa et al. 2005). Cangrelor is a potent, direct-acting P2Y12 antagonist with rapid onset and quickly reversible action (Kubica et al. 2014). It is administered intravenously but despite its rapid platelet inhibition, the oral P2Y12 inhibitors ticagrelor and prasugrel have comparable clinical outcomes (Westman et al. 2017).
Where:
  P2RY12 antagonists = any of clopidogrel, R-138727, ticagrelor, ticlopidine, cangrelor
  clopidogrel = clopidogrel (active metabolite) [Guide to Pharmacology:1772]
  R-138727 = R-138727 [Guide to Pharmacology:1771]
  ticagrelor = ticagrelor [Guide to Pharmacology:1765]
  ticlopidine = ticlopidine [Guide to Pharmacology:7307]
  cangrelor = cangrelor [Guide to Pharmacology:1776]
  P2RY12:P2RY12 antagonists = complex of P2Y purinoceptor 12 (P2RY12), P2RY12 antagonists
Evidence (PubMed): 3304967, 8720746, 27694321, 24414167, 16268477, 28089137, 19552634, 15199474, 26758983, 24393016, 23890048, 12386137, 11196645, 26194851
Next: step 2

2. P2RY12 binds ADP
Reaction: ADP [extracellular region] + P2Y purinoceptor 12 (P2RY12) [plasma membrane] -> P2RY12:ADP [plasma membrane]
Negative regulators: P2RY12:P2RY12 antagonists [plasma membrane]
P2RY12 (Bodor et al. 2003) is found on the surface of blood platelet cells and is an important regulator in blood clotting. It is one of two ADP receptors expressed in platelets, the other is P2RY1. Activation leads to irreversible platelet aggregation. Defects in this receptor are associated with bleeding disorders. Its preferred ligand is ADP. The platelet anticoagulant drug clopidogrel binds to this receptor (Hollopeter G et al. 2001).
Where:
  P2RY12:ADP = complex of ADP, P2Y purinoceptor 12 (P2RY12)
Evidence (PubMed): 14573771, 12560222, 11196645
Leads on, in another pathway, to: Activated P2Y purinoceptor 12 binds G-protein Gi (in ADP signalling through P2Y purinoceptor 12); Liganded Gi-activating GPCRs bind inactive heterotrimeric G-protein Gi (in G alpha (i) signalling events)

3. P2Y6 receptor can bind to UDP
Reaction: UDP [extracellular region] + P2RY6 [plasma membrane] -> P2RY6:UDP [plasma membrane]
The P2Y6 receptor (Communi D et al, 1996) is responsive to UDP, partially responsive to UTP and ADP, and not responsive to ATP. Four transcript variants encoding the same isoform have been identified for this gene. The effects of P2Y6 are mediated by coupling to stimulation of both the phosphoinositide and adenylyl cyclase pathways, a unique feature among the P2Y family (Communi D et al,1997).
Where:
  P2RY6:UDP = complex of UDP, P2RY6
Evidence (PubMed): 9405388, 8670200
Leads on, in another pathway, to: Liganded Gq-activating GPCRs bind inactive heterotrimeric Gq (in G alpha (q) signalling events)

4. P2Y9 receptor can bind to LPA
Reaction: LPA [extracellular region] + LPAR4 [plasma membrane] -> P2RY9:LPA [plasma membrane]
The human form of the receptor was cloned and sequenced as GPR23 (Janssens R et al, 1997). P2Y9 has been reported to bind lysophosphatidic acid (LPA) as a ligand and elicit numerous effects via multiple G proteins (Lee CW et al, 2007).
Where:
  LPA = 1-octadec-9-enoylglycero-3-phosphate
  P2RY9:LPA = complex of LPA, LPAR4
Evidence (PubMed): 9223435, 17166850
Leads on, in another pathway, to: Liganded Gq-activating GPCRs bind inactive heterotrimeric Gq (in G alpha (q) signalling events)

5. P2RY1 binds ADP
Reaction: P2RY1 [plasma membrane] + ADP [extracellular region] -> P2RY1:ADP [plasma membrane]
P2RY1 binds ADP (Leon et al. 1996). It is one of two platelet ADP receptors, the other is P2RY12, that initiate platelet activation when stimulated in concert. P2RY1 signals through Gq, while P2Y12 signals through Gi. This results in mobilization of intracellular calcium ions via activation of phospholipase C, which leads to a change in platelet shape and probably to platelet aggregation (Schachter et al. 1997).
Where:
  P2RY1:ADP = complex of ADP, P2RY1
Evidence (PubMed): 8666290, 9364473
Leads on, in another pathway, to: Activated P2Y purinoceptor 1 binds G-protein Gq (in ADP signalling through P2Y purinoceptor 1); Liganded Gq-activating GPCRs bind inactive heterotrimeric Gq (in G alpha (q) signalling events)

6. P2Y13 binds ADP
Reaction: P2Y purinoceptor 13 (P2RY13) [plasma membrane] + ADP [extracellular region] -> P2RY13:ADP [plasma membrane]
The P2Y13 receptor is closely related to P2Y12 and displays a high affinity for ADP with coupling to Gi (Communi D et al. 2001).
Where:
  P2RY13:ADP = complex of P2Y purinoceptor 13 (P2RY13), ADP
Evidence (PubMed): 11546776
Leads on, in another pathway, to: Liganded Gi-activating GPCRs bind inactive heterotrimeric G-protein Gi (in G alpha (i) signalling events)

7. P2Y11 receptor can bind to ATP
Reaction: P2Y purinoceptor 11 (P2RY11) [plasma membrane] + ATP [extracellular region] -> P2RY11 :ATP [plasma membrane]
The P2Y11 receptor (Communi D et al, 1997) can bind adenosine nucleotides but not uridine nucleotides. This receptor is coupled to the stimulation of both the phosphoinositide (Gq/11) and adenylyl cyclase (Gs) pathways (Qi AD et al, 2001).
Where:
  P2RY11 :ATP = complex of P2Y purinoceptor 11 (P2RY11), ATP
Evidence (PubMed): 11156592, 9405388

8. P2Y4 receptor can bind to UTP
Reaction: UTP [extracellular region] + P2RY4 [plasma membrane] -> P2RY4:UTP [plasma membrane]
The P2Y4 receptor (Communi D et al, 1995) is responsive to uridine nucleotides, partially responsive to ATP, and not responsive to ADP.
Where:
  P2RY4:UTP = complex of UTP, P2RY4
Evidence (PubMed): 8537336
Leads on, in another pathway, to: Liganded Gi-activating GPCRs bind inactive heterotrimeric G-protein Gi (in G alpha (i) signalling events)

9. The UDP/CysLT (P2Y17) receptor can bind UTP
Reaction: GPR17 [plasma membrane] + UDP [extracellular region] -> GPR17:UDP [plasma membrane]
GPR17, an orphan receptor at intermediate phylogenetic position between P2Y and CysLT receptors, is specifically activated by both families of endogenous ligands, leading to both adenylyl cyclase inhibition and intracellular calcium increases. In this example, GPR17 binds to UDP. The UDP-bound receptor couples with Gq/11 and leads to intracellular calcium increases (Ciana P et al, 2006).
Where:
  GPR17:UDP = complex of GPR17, UDP
Evidence (PubMed): 16990797

10. P2Y10 receptor can bind to LPA
Reaction: LPA [extracellular region] + Putative P2Y purinoceptor 10 (P2RY10) [plasma membrane] -> P2RY10:LPA [plasma membrane]
The P2Y10 receptor is expressed during myeloid differentiation of HL60 cells (Adrian K et al, 2000) and is the first dual lysophospholipid receptor, able to bind both sphingosine-1-phosphate (S1P) and lysophosphatidic acid (LPA) (Murakami M et al, 2008). The effects of this receptor are mediated by coupling with the G protein alpha q/11 subunit.
Where:
  P2RY10:LPA = complex of LPA, Putative P2Y purinoceptor 10 (P2RY10)
Evidence (PubMed): 18466763, 11004484
Leads on, in another pathway, to: Liganded Gq-activating GPCRs bind inactive heterotrimeric Gq (in G alpha (q) signalling events)

11. P2Y2 receptor binds ATP and UTP
Reaction: ATP,UTP [extracellular region] + P2RY2 [plasma membrane] -> P2RY2:ATP [plasma membrane]
The P2Y2 receptor (Parr CE et al, 1994) is responsive to both adenosine and uridine nucleotides. It may participate in control of the cell cycle of endometrial carcinoma cells. Three transcript variants encoding the same protein have been identified for this gene. The effects of P2Y2 are mediated by coupling with the G protein alpha Gq/11 subunits (Schachter JB et al, 1997). P2Y2 is a potential drug target for treating cystic fibrosis (Kellerman D et al, 2002).
Where:
  ATP,UTP = any of ATP, UTP
  P2RY2:ATP = complex of ATP,UTP, P2RY2
Evidence (PubMed): 9364473, 8159738, 12458155
Leads on, in another pathway, to: Liganded Gq-activating GPCRs bind inactive heterotrimeric Gq (in G alpha (q) signalling events)

12. P2Y14 receptor can bind to UDP-glucose
Reaction: P2Y purinoceptor 14 (P2RY14) [plasma membrane] + UDP-Glc [extracellular region] -> P2RY14:UDP-Glc [plasma membrane]
Uridine 5'-diphosphoglucose (UDP-glucose) has a well established biochemical role as a glycosyl donor in the enzymatic biosynthesis of glycogen and polysaccharides. UDP-glucose may also possess pharmacological activity and is found to activate the orphan receptor P2Y14 (KIAA0001) (Chambers JK et al, 2000). Nucleotides known to activate P2Y receptors were inactive towards P2Y14. This receptor's actions are mediated by coupling with the G protein alpha Gi/o which inhibits adenylyl cyclase and thus, reduces cAMP accumulation (Fricks IP et al, 2009).
Where:
  UDP-Glc = UDP-alpha-D-glucose(2-)
  P2RY14:UDP-Glc = complex of P2Y purinoceptor 14 (P2RY14), UDP-Glc
Evidence (PubMed): 10753868, 19339661
Leads on, in another pathway, to: Liganded Gi-activating GPCRs bind inactive heterotrimeric G-protein Gi (in G alpha (i) signalling events)

13. P2Y5 receptor can bind to LPA
Reaction: LPAR6 [plasma membrane] + LPA [extracellular region] -> P2RY5:LPA [plasma membrane]
The P2Y5 receptor (Lee CW et al, 2006) binds lysophosphatidic acid (LPA). Its effects are mediated by coupling with the G protein alpha G q/11 and G12/13 subunits (Lee CW et al, 2006). Mutations in the P2RY5 gene cause a rare, inherited form of hair loss called Hypotrichosis simplex. It is the first receptor in humans known to play a role in hair growth (Pasternack SM et al, 2008).
Where:
  P2RY5:LPA = complex of LPAR6, LPA
Evidence (PubMed): 16774927, 18297070
Leads on, in another pathway, to: Liganded Gq-activating GPCRs bind inactive heterotrimeric Gq (in G alpha (q) signalling events)

Members (12): GPR17, LPAR4, LPAR6, P2RY1, P2RY10, P2RY11, P2RY12, P2RY13, P2RY14, P2RY2, P2RY4, P2RY6